Organism: Plasmodium falciparum 3D7
Source: Malaria Parasite Metabolic Pathways (MPMP)

Roles in the map and the genes that fill them:
- H2A.Z: PF3D7_0320900
- H3: PF3D7_0610400 (histone H3)
- H4: PF3D7_1105000 (histone H4)
- MYST (EC 2.3.1.48): PF3D7_1118600 (histone acetyltransferase)
- SET10 (EC 2.1.1.43): PF3D7_1221000 (histone-lysine N-methyltransferase, H3 lysine-4 specific)
- Sir2 (EC 3.5.1.98): PF3D7_1328800 (transcriptional regulatory protein sir2a); PF3D7_1451400 (transcriptional regulatory protein sir2b)

Pathway name: Chromatin dynamics controlling temporal regulation of var gene expression

Category: Genetic Information Processing > Chromosome structure (Mitosis and Chromosome Separation)
